Saccharomyces cerevisiae S288C: enzymatic reactions outside pathways, EC 1.3

Source: YeastPathways

Reactions:
- 6-cis-tridecenoyl-CoA + oxygen => 2-trans,6-cis-tridecadienoyl-CoA + hydrogen peroxide (EC 1.3.3.6; RXN-14771)
   enzyme: fatty-acyl coenzyme A oxidase, encoded by POX1 (YGL205W); evidence: experimental, PMID 2189786, 11431484, 3332968, 8662598, 8670793, 8993556
- (2E,4E)-tetradeca-2,4-dienoyl-CoA + NADPH + H+ => (3E)-tetradec-3-enoyl-CoA + NADP+ (EC 1.3.1.124; RXN-14715)
   enzyme: 2,4-dienoyl-CoA reductase, encoded by SPS19 (YNL202W); evidence: experimental, PMID 9268358, 1738316, 9427398
- (5Z)-tetradecenoyl-CoA + oxygen => (2E,5Z)-tetradecenoyl-CoA + hydrogen peroxide (EC 1.3.3.6; RXN-14576)
   enzyme: fatty acyl-CoA oxidase, encoded by POX1 (YGL205W); evidence: experimental, PMID 2189786, 11431484, 3332968, 8662598, 8670793, 8993556
- trans-cerot-2-enoyl-CoA + NADPH + H+ => cerotoyl-CoA + NADP+ (EC 1.3.1.93; RXN-13309)
   enzyme: trans-cerot-2-enoyl-CoA reductase, encoded by TSC13 (YDL015C); evidence: experimental, PMID 11113186, 17719544
- trans-lignocer-2-enoyl-CoA + NADPH + H+ => lignoceroyl-CoA + NADP+ (EC 1.3.1.93; RXN-13308)
   enzyme: trans-lignocero-2-enoyl-CoA reductase, encoded by TSC13 (YDL015C); evidence: experimental, PMID 11113186, 17719544
- trans-docos-2-enoyl-CoA + NADPH + H+ => docosanoyl-CoA + NADP+ (EC 1.3.1.93; RXN-13307)
   enzyme: trans-docosan-2-enoyl-CoA reductase, encoded by TSC13 (YDL015C); evidence: experimental, PMID 11113186, 17719544
- trans-arachido-2-enoyl-CoA + NADPH + H+ => icosanoyl-CoA + NADP+ (EC 1.3.1.93; RXN-13306)
   enzyme: trans-arachidon-2-enoyl-CoA reductase, encoded by TSC13 (YDL015C); evidence: experimental, PMID 11113186, 17719544
- a (5Z)-alkan-5-enoyl-CoA + oxygen => a (2E,5Z)-alka-2,5-dienoyl-CoA + hydrogen peroxide (EC 1.3.3.6; RXN-12518)
   enzyme: fatty-acyl coenzyme A oxidase, encoded by POX1 (YGL205W)
- a uracil20b in tRNA + NAD(P)H + H+ => a 5,6-dihydrouracil20b in tRNA + NAD(P)+ (EC 1.3.1.90; RXN-12476)
   enzyme: tRNA-dihydrouridine20b synthase, encoded by DUS4 (YLR405W); evidence: experimental, PMID 14970222
- a uracil20a in tRNA + NAD(P)H + H+ => a 5,6-dihydrouracil20a in tRNA + NAD(P)+ (EC 1.3.1.90; RXN-12475)
   enzyme: tRNA-dihydrouridine20a synthase, encoded by DUS4 (YLR405W); evidence: experimental, PMID 14970222
- a uracil47 in tRNA + NAD(P)H + H+ => a 5,6-dihydrouracil47 in tRNA + NAD(P)+ (EC 1.3.1.89; RXN-12457)
   enzyme: tRNA-dihydrouridine47 synthase, encoded by DUS3 (YLR401C); evidence: experimental, PMID 14970222
- a uracil20 in tRNA + NAD(P)H + H+ => a 5,6-dihydrouracil20 in tRNA + NAD(P)+ (EC 1.3.1.91; RXN-12456)
   enzyme: tRNA-dihydrouridine20 synthase, encoded by SMM1 (YNR015W); cofactors: FAD; evidence: experimental, PMID 12003496, 14970222
- a uracil17 in tRNA + NAD(P)H + H+ => a 5,6-dihydrouracil17 in tRNA + NAD(P)+ (EC 1.3.1.88; RXN-12455)
   enzyme: tRNA-dihydrouridine17 synthase, encoded by DUS1 (YML080W); cofactors: FAD; evidence: experimental, PMID 12003496
- a uracil16 in tRNA + NAD(P)H + H+ => a 5,6-dihydrouracil16 in tRNA + NAD(P)+ (EC 1.3.1.88; RXN-12454)
   enzyme: tRNA-dihydrouridine16 synthase, encoded by DUS1 (YML080W); cofactors: FAD; evidence: experimental, PMID 14970222
- prephenate + NAD+ => 4-hydroxyphenylpyruvate + CO2 + NADH (EC 1.3.1.12; PREPHENATEDEHYDROG-RXN)
   enzyme: prephenate dehydrogenase, encoded by TYR1 (YBR166C); evidence: experimental, PMID 30771296
- phytenoyl-CoA + NADPH + H+ <=> phytanoyl-CoA + NADP+ (EC 1.3.1.38; RXN66-482)
   enzyme: 2-enoyl thioester reductase, encoded by ETR1 (YBR026C)
- 4,4-dimethyl-5α-cholesta-8-en-3-β-ol + NADP+ <=> H+ + 4,4-dimethyl-5-α-cholesta-8,14-dien-3-β-ol + NADPH (EC 1.3.1.70; RXN66-14)
   enzyme: delta(14)-sterol reductase, encoded by ERG24 (YNL280C)
- a di-trans, poly-cis-polyprenol + NADPH + H+ => a dolichol + NADP+ (EC 1.3.1.94; RXN-9971)
   enzyme: polyprenol reductase, encoded by DFG10 (YIL049W); evidence: experimental, PMID 11173532, 16213651, 20637498
- NADH + fumarate + H+ => NAD+ + succinate (EC 1.3.1.6; FUMARATE-REDUCTASE-NADH-RXN)
   enzyme: fumarate reductase (NADH), encoded by OSM1 (YJR051W); cofactors: FAD; evidence: experimental, PMID 17345583, 9587404
   enzyme: fumarate reductase (NADH), encoded by FRD1 (YEL047C); cofactors: FAD; evidence: experimental, PMID 17345583
- (2E)-2-ethylidene-4-hydroxy-5-methyl-3(2H)-furanone + NADPH + H+ => homofuraneol + NADP+ (EC 1.3.1.105; RXN-9564)
   enzyme: (2E)-2-ethylidene-4-hydroxy-5-methyl-3(2H)-furanone reductase, encoded by YNL134C; evidence: experimental, PMID 27865643
- trans-Δ2, cis-Δ4-decadienoyl-CoA + NADPH + H+ => (2E)-dec-2-enoyl-CoA + NADP+ (EC 1.3.1.34; DIENOYLCOAREDUCT-RXN)
   enzyme: 2,4-dienoyl-CoA reductase, encoded by SPS19 (YNL202W)
- a (2E,4E)-2,4-dienoyl-CoA + NADPH + H+ => a (3E)-3-enoyl-CoA + NADP+ (EC 1.3.1.124; RXN-7911)
   enzyme: 2,4-dienoyl-CoA reductase, encoded by SPS19 (YNL202W)
- a (2E,4Z)-2,4-dienoyl-CoA + NADPH + H+ => a (3E)-3-enoyl-CoA + NADP+ (EC 1.3.1.124; RXN-7835)
   enzyme: 2,4-dienoyl-CoA reductase, encoded by SPS19 (YNL202W)
- a very-long-chain 2,3,4-saturated fatty acyl CoA + NADP+ <=> a very-long-chain (2E)-2-enoyl-CoA + NADPH + H+ (EC 1.3.1.93; RXN-7711)
   enzyme: very-long-chain enoyl-CoA reductase, encoded by TSC13 (YDL015C); evidence: experimental, PMID 11113186, 17719544
- 4α-methyl-5α-ergosta-8,14,24(28)-trien-3β-ol + NADPH + H+ => 4α-methyl-5α-ergosta-8,24-dien-3β-ol + NADP+ (EC 1.3.1.70; RXN-4144)
   enzyme: delta(14)-sterol reductase, encoded by ERG24 (YNL280C)
- ubiquinone-6 + succinate [in] => ubiquinol-6 + fumarate [in] (EC 1.3.5.1; SUCCINATE-DEHYDROGENASE-UBIQUINONE6-RXN; location: inner membrane (sensu Gram-negative Bacteria))
   enzyme: succinate dehydrogenase (ubiquinone), encoded by SDH4 (YDR178W) + SDH3 (YKL141W) + SDH2 (YLL041C) + SDH1 (YKL148C); evidence: experimental, PMID 14672929, 18028869, 11803020
   enzyme: minor succinate dehydrogenase (ubiquinone), encoded by SDH4 (YDR178W) + SDH3 (YKL141W) + SDH2 (YLL041C) + YJL045W
- 4α-methyl ergosta-8,14,25(27)-trienol + NADPH + H+ => 4α-methyl ergosta-8,25(27)-dienol + NADP+ (EC 1.3.1.70; RXN-20446)
   enzyme: delta(14)-sterol reductase, encoded by ERG24 (YNL280C)
- 4α-methyl-cholesta-8,14-dienol + NADPH + H+ => 4α-methyl-cholesta-8-enol + NADP+ (EC 1.3.1.70; RXN-20439)
   enzyme: delta(14)-sterol reductase, encoded by ERG24 (YNL280C)
- 5-cis, 7-trans-tetradecadienoyl-CoA + oxygen => 2-trans, 5-cis, 7-trans-tetradecatrienoyl-CoA + hydrogen peroxide (EC 1.3.3.6; RXN-14796)
   enzyme: fatty acyl-CoA oxidase, encoded by POX1 (YGL205W); evidence: experimental, PMID 2189786, 11431484
- 2-trans, 4-trans-undecadienoyl-CoA + NADPH + H+ => (3E)-undec-3-enoyl-CoA + NADP+ (EC 1.3.1.124; RXN-14790)
   enzyme: 2,4-dienoyl-CoA reductase, encoded by SPS19 (YNL202W); evidence: experimental, PMID 1738316, 9268358, 9427398
- 4-trans-undecenoyl-CoA + oxygen => 2-trans, 4-trans-undecadienoyl-CoA + hydrogen peroxide (EC 1.3.3.6; RXN-14789)
   enzyme: fatty acyl-CoA oxidase, encoded by POX1 (YGL205W); evidence: experimental, PMID 8993556, 2189786, 11431484, 3332968, 8662598, 8670793
- 6-trans-tridecenoyl-CoA + oxygen => 2-trans-6-trans-tridecadienoyl-CoA + hydrogen peroxide (EC 1.3.3.6; RXN-14785)
   enzyme: fatty acyl-CoA oxidase, encoded by POX1 (YGL205W); evidence: experimental, PMID 8993556, 2189786, 11431484, 3332968, 8662598, 8670793
- 2-trans, 4-cis-undecadienoyl-CoA + NADPH + H+ => (3E)-undec-3-enoyl-CoA + NADP+ (EC 1.3.1.124; RXN-14776)
   enzyme: 2,4-dienoyl-CoA reductase, encoded by SPS19 (YNL202W); evidence: experimental, PMID 1738316, 9268358, 9427398
- 4-cis-undecenoyl-CoA + oxygen => 2-trans, 4-cis-undecadienoyl-CoA + hydrogen peroxide (EC 1.3.3.6; RXN-14775)
   enzyme: fatty acyl-CoA oxidase, encoded by POX1 (YGL205W); evidence: experimental, PMID 8993556, 2189786, 11431484, 3332968, 8662598, 8670793
